Candidate Homo sapiens genes, from OCR of the figure and alias matching: CDX2, NLRP12, STAT3, KLF2, ICAM1, VCAM1, CDH1

Caption: Roles of H. pylori OMVs and infected cell exosomes in the extra-gastric diseases. CagA-containing exosomes enhance NLRP12 expression in intestinal epithelial cells, inhibiting the Notch signaling pathway and reducing the levels of chemokines like MIP-1α and MCP-1, ultimately improving colitis symptoms. Extracellular secretion of CagA by CDX2-dependent mechanism from GES-1 modulates transcriptionally, correlating with claudin-2 protein expression to facilitate intestinal mucosal repair delays. CagA secretion from H. pylori in vascular endothelial cells induces ROS formation, leading to endothelial cell activation, JAK-STAT3 activation factor signaling disruption, promoting macrophage foam cell formation, and atherosclerosis development. Circulating miR-25-containing exosomes can modulate the NF-κB signaling pathway by targeting the transcription factor KLF2, subsequently increasing the expression of ICAM-1, MCP-1, VCAM-1, and IL-6, thus accelerating atherosclerosis in vascular endothelial cells. Furthermore, OMVs produced during chronic H. pylori infection in the intestinal tract activate microglia and astrocytes to promote their migration. This activation, along with the enhancement of amyloid β or tau, can trigger inflammation in the central nervous system, potentially elucidating the higher prevalence of Alzheimer’s disease in individuals with H. pylori infection. Lastly, H. pylori infection induces the expression of α-SMA, TIMP-1, β-catenin, and vimentin (α-SMA, TIMP-1, β-catenin, and vimentin ↑) in hematopoietic stem cells derived from hepatocytes, while downregulating the expression of E-cadherin at both the gene and protein levels (E-cadherin ↓), ultimately contributing to liver fibrosis
Paper: Helicobacter pylori outer membrane vesicles and infected cell exosomes: new players in host immune modulation and pathogenesis. Xiuping Wang, et al. Front Immunol. 2024;15(NA). PMC11670821, F5
Pathway figure: Roles of H. pylori OMVs and infected cell exosomes in the extra-gastric diseases
